A tailoring enzyme of natural product biosynthesis.

Organism: Aspergillus flavus NRRL3357
Cluster: ustiloxin B (MIBiG BGC0000627)
Cofactors: Pyridoxal phosphate
Condensation an enamine formed after decarboxylation of the aspartic acid to an aldehyde intermediate.

Reaction 1: decarboxylation, other. Production of ustiloxin B via condensation of an aldehyde intermediate with an enamine formed after decarboxylation of the aspartic acid 
  CC[C@@]1(C)Oc2cc(c(S(=O)CC=O)cc2O)[C@@H](O)[C@H](NC)C(=O)N[C@@H](C)C(=O)N[C@@H]1C(=O)NCC(=O)O => CC[C@@]1(C)Oc2cc(c(S(=O)C[C@H](O)C[C@H](N)C(=O)O)cc2O)[C@@H](O)[C@H](NC)C(=O)N[C@@H](C)C(=O)N[C@@H]1C(=O)NCC(=O)O (Production of ustiloxin B via condensation of an aldehyde intermediate with an enamine formed after decarboxylation of the aspartic acid ) [intermediate]
  reaction SMARTS: [#8:1]=[#6:2]1-[#6@:22](-[#6@@:25](-[#6:27]2:[#6:33](-[#16:34](=[#8:38])-[#6:35]-[#6:36]=[#8:37]):[#6:32]:[#6:30](-[#8:31]):[#6:29](-[#8:20]-[#6@@:16](-[#6:18]-[#6:19])(\[#6:17])-[#6@@:8](\[#6:9](=[#8:15])-[#7:10]-[#6:11]-[#6:12](=[#8:14])-[#8:13])-[#7:7]-[#6:6](=[#8:21])-[#6@:4](/[#6:5])-[#7:3]-1):[#6:28]:2)/[#8:26])/[#7:23]-[#6:24]>>[#8:1]=[#6:2]1-[#6@:22](-[#6@@:25](-[#6:27]2:[#6:33](-[#16:34](=[#8:38])-[#6:8]-[#6@@:16](\[#8:20])-[#6:17]-[#6@:35](/[#7])-[#6:36](=[#8:37])-[#8]):[#6:32]:[#6:30](-[#8:31]):[#6:29](-[#8:20]-[#6@@:16](-[#6:18]-[#6:19])(\[#6:17])-[#6@@:8](\[#6:9](=[#8:15])-[#7:10]-[#6:11]-[#6:12](=[#8:14])-[#8:13])-[#7:7]-[#6:6](=[#8:21])-[#6@:4](/[#6:5])-[#7:3]-1):[#6:28]:2)/[#8:26])/[#7:23]-[#6:24]
  evidence: In vitro assay, Knock-out studies; doi:10.1002/anie.201602611

References: doi:10.1002/anie.201602611

The enzyme is UstD, PLP-dependent enzyme (MITE MITE0000285; uniprot B8NM72, genpept EED49423.1).